Pathway figure: Reactive astrocytes restrict the activation of spinal cord NSCs by suppressing UCHL1-depentdent protein aggregate clearance via the C3/C3aR signaling after SCI
Paper: UCHL1 facilitates protein aggregates clearance to enhance neural stem cell activation in spinal cord injury. Lu Ding, et al. Cell Death Dis. 2023 Jul;14(7):479. PMC10382505, F9
Candidate Homo sapiens genes, from OCR of the figure and alias matching: CCL3, UCHL1, C3, DCDC2, C3AR1, CTAA1, LNPEP, SERPINB6, HACD1, CAP1, SORBS1, BRD4, CAP2, PSMA1, PSMA2, PSMA3, PSMA4, PSMA5, PSMA6, PSMA7, PSMA8, PSMB1, PSMB10, PSMB2, PSMB3, PSMB4, PSMB5, PSMB6, PSMB7, PSMB8, PSMB9, PSMC1, PSMC2, PSMC3, PSMC4, PSMC5, PSMC6, PSMD1, PSMD10, PSMD11, PSMD12, PSMD13, PSMD14, PSMD2, PSMD3, PSMD4, PSMD5, PSMD6, PSMD7, PSMD8, PSMD9, PSME1, PSME2, PSME3, PSMF1, SEM1, USP5

Caption: UCHL1 facilitates NSC activation by clearing the protein aggregates through ubiquitin-proteasome approach. Reactive astrocytes activated by SCI cause the downregulation of UCHL1, resulting in the accumulation of protein aggregations and suppression of NSC activation post-ubiquitin-proteasome system dysfunctions in NSCs by C3/C3aR pathway.
